Akr1c18 (MGI:MGI:2145420)
GO-CAM causal activity model. Organism: Mus musculus.

Annotated activities:
- Akr1c18 has 17-alpha,20-alpha-dihydroxypregn-4-en-3-one dehydrogenase [NAD(P)+] activity [sequence orthology: GO_REF:0000008]
- Akr1c18 acts causally upstream of or within progesterone catabolic process (occurs in metanephros) [mutant phenotype: PMID 15471942]
- Akr1c18 acts causally upstream of or within progesterone catabolic process (occurs in adrenal gland) [mutant phenotype: PMID 15471942]
- Akr1c18 acts causally upstream of or within progesterone metabolic process [sequence orthology: GO_REF:0000008]
- Akr1c18 acts causally upstream of or within progesterone catabolic process (occurs in ovary) [direct assay, mutant phenotype: PMID 15471942]
- Akr1c18 acts causally upstream of or within parturition [mutant phenotype: PMID 15471942]
Other statements:
- 17-alpha,20-alpha-dihydroxypregn-4-en-3-one dehydrogenase [NAD(P)+] activity
- Akr1c18 (located in cytosol) [sequence orthology: GO_REF:0000008]